A biochemical reaction

Equation
Anhydrorhodovibrin + H2O <=> Rhodovibrin

Compounds
* H2O (C00001, H2O)
* Anhydrorhodovibrin (C15877, C41H58O)
* Rhodovibrin (C15878, C41H60O2)

Substrate-product pairs
* Anhydrorhodovibrin / Rhodovibrin (RC00966)

Pathways
* Carotenoid biosynthesis (map00906)
* Metabolic pathways (map01100)
* Biosynthesis of secondary metabolites (map01110)

Modules
* Spirilloxanthin biosynthesis, bacteria, lycopene => spirilloxanthin (M01039)

Name of this reaction: lycopene hydro-lyase (1-hydroxy-1,2-dihydrolycopene-forming)
KEGG reaction R07522

Enzymes
* carotenoid 1,2-hydratase (EC 4.2.1.131)

Orthologs
* carotenoid 1,2-hydratase (crtC, K09844)

Comment
* hydroxyneurosporene dehydrogenase(crtC)
